Signaling pathways at the tripartite synapse where GABA released from GABA interneuron binds to GABA-B receptors on the astrocyte membrane and  is released into the astrocyte cytosol
GABA Regulation of Burst Firing in Hippocampal Astrocyte Neural Circuit: A Biophysical Model. Junxiu Liu, et al. Front Cell Neurosci. 2019;13:335. PMC6664076, F1

Signaling pathways at the tripartite synapse where GABA released from GABA interneuron binds to GABA-B receptors on the astrocyte membrane and is released into the astrocyte cytosol. 2-AG released from the postsynaptic neuron binds to the receptors on the astrocyte membrane triggering the generation of . With fpost low and IP3 reached a level, IP3 induces Ca2+ release from the ER and gliotransmitter is released into the synaptic cleft [Glu (e-SP) pathway] where it binds to mGluR receptors on the presynaptic membrane. This causes an increase in PR and the plasticity window opens.
